Curated chemical-gene interactions, Comparative Toxicogenomics Database
Organism: organism not stated

The compound results in decreased activity of protein:
- SCN8A, SCN9A (PMID 23382806)

The compound results in decreased susceptibility to protein:
- NTS (PMID 12064480)

Interactions in context:
- the compound inhibits the reaction [NTS protein results in increased phosphorylation of PPP1R1B protein] (PMID 12064480)

Effects on cell and tissue processes:
- the compound results in increased cell death, in CA1 Region, Hippocampal, Pyramidal Cells (PMID 9370066)
- the compound results in increased cell death, in Entorhinal Cortex, Dendrites (PMID 9370066)
- the compound results in increased cell death, in CA1 Region, Hippocampal, Dendrites (PMID 9370066)
- the compound results in increased cell death, in Entorhinal Cortex, Pyramidal Cells (PMID 9370066)
- the compound results in decreased chemical synaptic transmission, in Hippocampus, Neurons (PMID 9370066)
- the compound affects the reaction [ARF6 protein affects dendritic spine development], in Neurons (PMID 25605715)
- the compound results in decreased regulation of membrane potential, in Hippocampus, Neurons (PMID 9370066)

Compound: Tetrodotoxin (MeSH D013779)
